Riboflavin biosynthesis in Methylocella silvestris (strain DSM 15510 / CIP 108128 / LMG 27833 / NCIMB 13906 / BL2)

Class: Cofactor biosynthesis

Sub-pathway: riboflavin from 2-hydroxy-3-oxobutyl phosphate and 5-amino-6-(D-ribitylamino)uracil
Step 1 of 2: 6,7-dimethyl-8-ribityllumazine synthase, gene ribH (Msil_0660), UniProt B8ENB9, EC 2.5.1.78
  (2S)-2-hydroxy-3-oxobutyl phosphate + 5-amino-6-(D-ribitylamino)uracil = 6,7-dimethyl-8-(1-D-ribityl)lumazine + phosphate + 2 H2O + H(+) [RHEA:26152]
  Function: Catalyzes the formation of 6,7-dimethyl-8-ribityllumazine by condensation of 5-amino-6-(D-ribitylamino)uracil with 3,4-dihydroxy-2-butanone 4-phosphate. This is the penultimate step in the biosynthesis of riboflavin.
  Evidence for the pathway: by sequence model
